Thermodynamics of the reactions of glycerol dehydrogenase (NADP+) (EC 1.1.1.72), NIST TECRDB

glycerol(aq) + NADP(aq) = (R)-glyceraldehyde(aq) + NADPH(aq)
  Kormann A.W.; Hurst R.O.; Flynn T.G.; Biochim. Biophys. Acta; 258 40 (1972). Method: spectrophotometry. Buffer: phosphate (0.05 mol dm-3).
  - K' 1.67E-06, T 310.15 K, pH 7, rating C